# protein NDL
KEGG ortholog K27696
Symbol: NDL

[Genes in model organisms]
* Arabidopsis thaliana (thale cress): NDL3, NDL2, NDL1
* Oryza sativa japonica (Japanese rice): 4327306, 4328772, 4338041, 4341312
